NTRK1
Organism: Homo sapiens
Modification: phosphorylation
Protein name: High affinity nerve growth factor receptor

Substrates and sites (the sources may list a subunit or partner of the modifying enzyme):
1. CTNNB1: Tyr142 [PhosphoSite, REACH, SIGNOR, Sparser; PMID 22558232]
2. NTRK1: Tyr460 [KEA; PMID 11159935, 8155326]; Tyr490 [KEA, PhosphoSite; PMID 11159935, 8155326]; Tyr496 [BEL-Large-Corpus, HPRD, KEA, Li2012, PhosphoSite, REACH, RLIMS-P, SIGNOR, phosphoELM; PMID 11159935, 15955426, 8155326, 15212693, 21184737, 23951412, 31640749, 9099755]; Tyr640 [KEA; PMID 11159935]; Tyr644 [KEA; PMID 11159935]; Tyr645 [KEA; PMID 11159935]; Tyr670 [KEA, PhosphoSite; PMID 11159935]; Tyr674 [KEA, PhosphoSite; PMID 11159935]; Tyr675 [KEA, PhosphoSite; PMID 11159935]; Tyr676 [HPRD, KEA, PhosphoSite, RLIMS-P, SIGNOR, phosphoELM; PMID 11159935, 23319303, 9099755]; Tyr680 [HPRD, KEA, PhosphoSite, RLIMS-P, SIGNOR, phosphoELM; PMID 11159935, 18083107, 22951986, 9099755]; Tyr681 [HPRD, KEA, PhosphoSite, SIGNOR, phosphoELM; PMID 11159935, 18083107, 9099755]; Tyr751 [PhosphoSite]; Tyr755 [KEA; PMID 11159935, 8155326]; Tyr757 [HPRD, PhosphoSite, RLIMS-P, phosphoELM; PMID 24494677]; Tyr785 [KEA, PhosphoSite; PMID 11159935, 8155326]; Tyr791 [HPRD, KEA, Li2012, PhosphoSite, RLIMS-P, SIGNOR, phosphoELM; PMID 11159935, 8155326, 22764098, 9099755]
3. SH2B1: Tyr753 [PhosphoSite]
4. SHC1: Tyr317 [PhosphoSite]; Tyr428 [HPRD, PhosphoSite, phosphoELM]
5. SHC3: Tyr218 [PhosphoSite, SIGNOR; PMID 11791173]; Tyr219 [PhosphoSite, SIGNOR; PMID 11791173]; Tyr256 [PhosphoSite]; Tyr257 [PhosphoSite]; Tyr283 [PhosphoSite, SIGNOR; PMID 11791173]; Tyr301 [PhosphoSite, SIGNOR; PMID 11791173]; Tyr341 [PhosphoSite]; Tyr342 [PhosphoSite]; Tyr379 [PhosphoSite]; Tyr380 [PhosphoSite]; Tyr406 [PhosphoSite]; Tyr424 [PhosphoSite]
6. STAT3: Tyr705 [PhosphoSite, REACH, Sparser; PMID 20209132, 34066153]